Curated chemical-gene interactions, Comparative Toxicogenomics Database
Organism: Cairina moschata

Interactions in context:
- the compound inhibits the reaction [[Cadmium Chloride results in increased abundance of Cadmium] which results in increased expression of BAX mRNA] (PMID 36419731)
- the compound inhibits the reaction [[Cadmium Chloride results in increased abundance of Cadmium] which results in increased expression of BCL2 mRNA] (PMID 36419731)
- the compound inhibits the reaction [[Cadmium Chloride results in increased abundance of Cadmium] which results in decreased activity of CAT protein] (PMID 36419731)
- the compound inhibits the reaction [[Cadmium Chloride results in increased abundance of Cadmium] which results in increased activity of GPT protein] (PMID 36419731)
- the compound inhibits the reaction [[Cadmium Chloride results in increased abundance of Cadmium] which results in increased expression of PTGS2 protein] (PMID 36419731)
- the compound inhibits the reaction [[Cadmium Chloride results in increased abundance of Cadmium] which results in increased expression of TNF mRNA] (PMID 36419731)

Effects on cell and tissue processes:
- the compound inhibits the reaction [[[[Cadmium Chloride results in increased abundance of Cadmium] which results in increased detection of oxidative stress] which results in decreased catalase activity] which results in decreased activity of CAT protein], in Liver (PMID 36419731)
- the compound inhibits the reaction [[Cadmium Chloride results in increased abundance of Cadmium] which results in increased collagen fibril organization], in Liver (PMID 36419731)
- the compound inhibits the reaction [[[Cadmium Chloride results in increased abundance of Cadmium] which results in increased detection of oxidative stress] which results in decreased abundance of Glutathione], in Liver (PMID 36419731)
- the compound inhibits the reaction [[[Cadmium Chloride results in increased abundance of Cadmium] which results in increased detection of oxidative stress] which results in decreased superoxide dismutase activity], in Liver (PMID 36419731)
- the compound inhibits the reaction [[[Cadmium Chloride results in increased abundance of Cadmium] which results in increased detection of oxidative stress] which results in increased abundance of Malondialdehyde], in Liver (PMID 36419731)
- the compound inhibits the reaction [[Cadmium Chloride results in increased abundance of Cadmium] which affects drinking behavior] (PMID 36419731)
- the compound inhibits the reaction [[[Cadmium Chloride results in increased abundance of Cadmium] which results in increased L-alanine:2-oxoglutarate aminotransferase activity] which results in increased activity of GPT protein], in Serum (PMID 36419731)
- the compound inhibits the reaction [[Cadmium Chloride results in increased abundance of Cadmium] which results in decreased superoxide dismutase activity], in Liver (PMID 36419731)
- the compound inhibits the reaction [[Cadmium Chloride results in increased abundance of Cadmium] which affects walking behavior] (PMID 36419731)

Compound: bisabolol (MeSH C004497)
